# cytokine
Organism: Homo sapiens
Source: iTALK, functional category of intercellular communication
Parent category: ligand

Members (72):
CCL1, CCL11, CCL13, CCL14, CCL15, CCL16, CCL17, CCL18, CCL19, CCL2, CCL20, CCL21, CCL22, CCL23, CCL24, CCL25, CCL26, CCL27, CCL28, CCL3, CCL3L1, CCL4, CCL5, CCL7, CCL8, CX3CL1, CXCL1, CXCL10, CXCL11, CXCL12, CXCL13, CXCL2, CXCL3, CXCL5, CXCL6, CXCL8, CXCL9, IL10, IL11, IL12A, IL12B, IL13, IL15, IL16, IL17A, IL17B, IL17F, IL18, IL19, IL1A
IL1B, IL1F10, IL1RN, IL2, IL20, IL21, IL22, IL23A, IL24, IL25, IL26, IL27, IL3, IL31, IL34, IL4, IL5, IL6, IL7, IL9, PPBP, XCL1